A lipid-related gene of Arabidopsis thaliana (LIPID MAPS Proteome Database).

EC Number: 3.1.1.-
Similarity: Belongs to the 'GDSL' lipolytic enzyme family. {ECO:0000305}.
Subcellular Location: Secreted {ECO:0000305}.
Subunit: Component of the PYK10 complex, at least composed of PYK10/BGLU23, BGLU21, BGLU22, JAL22, JAL23, PBP1/JAL30, PBP2/JAL31, JAL32, JAL33, JAL34, JAL35, GLL22 and GLL23. {ECO:0000269 PubMed:18467340}.
BioCyc pathways: methyl indole-3-acetate interconversion
GO function: hydrolase activity, acting on ester bonds (IEA)
GO process: lipid catabolic process (IEA)
GO component: extracellular region (IEA); plant-type cell wall (IDA); plant-type vacuole (IDA); plasmodesma (IDA); vacuolar membrane (IDA); vacuole (IDA)
Domains: Lipase, GDSL

Name of this entry: AT1G54000, GDSL esterase/lipase (Arabidopsis thaliana).